MNXR108032: 16alpha-hydroxysteroid:NAD+ 16-oxidoreductase

Reaction: NADH (MNXM10) + H(+) (MNXM1) + 16-Oxosteroid (MNXM734366) = 16alpha-Hydroxysteroid (MNXM735125) + NAD(+) (MNXM8)
Mass and charge balanced.
Compounds:
- NADH (MNXM10; chebi:57945), C21H27N7O14P2, charge -2, SMILES NC(=O)C1=CN([C@@H]2O[C@H](COP(=O)([O-])OP(=O)([O-])OC[C@H]3O[C@@H](N4C=NC5=C4N=CN=C5N)[C@H](O)[C@@H]3O)[C@@H](O)[C@H]2O)C=CC1
- H(+) (MNXM1; mnx:PROTON), H, charge 1, SMILES [H+]
- 16-Oxosteroid (MNXM734366; keggC:C01986), C19H30O2, charge 0, SMILES CC12CCC3C(CCC4CC(O)CCC43C)C1CC(=O)C2
- 16alpha-Hydroxysteroid (MNXM735125; keggC:C01090), C19H32O2, charge 0, SMILES CC12CCC3C(CCC4CC(O)CCC43C)C1C[C@@H](O)C2
- NAD(+) (MNXM8; chebi:57540), C21H26N7O14P2, charge -1, SMILES NC(=O)C1=CC=C[N+]([C@@H]2O[C@H](COP(=O)([O-])OP(=O)([O-])OC[C@H]3O[C@@H](N4C=NC5=C4N=CN=C5N)[C@H](O)[C@@H]3O)[C@@H](O)[C@H]2O)=C1
EC numbers: 1.1.1.147 (16alpha-hydroxysteroid dehydrogenase)

The same reaction in each source database:
- KEGG R03226 (16alpha-hydroxysteroid:NAD+ 16-oxidoreductase): 16alpha-Hydroxysteroid + NAD+ <=> 16-Oxosteroid + NADH + H+
- ModelSEED rxn02307 (16alpha-Hydroxysteroid:NAD+ 16-oxidoreductase; 16alpha-hydroxy steroid dehydrogenase; 16alpha-hydroxysteroid dehydrogenase; 16alpha-hydroxysteroid:NAD(P)+ 16-oxidoreductase; R03226): NAD + 16alpha-Hydroxysteroid = NADH + H+ + 16-Oxosteroid
